Organism: Escherichia coli K-12

Components:
- ccmB (Heme exporter protein B, UniProt P0ABL8), 1 copy
- ccmC (Heme exporter protein C, UniProt P0ABM1), 1 copy
- ccmD (Heme exporter protein D, UniProt P0ABM5)
- ccmA (Cytochrome c biogenesis ATP-binding export protein CcmA, UniProt P33931), 2 copies
- ccmE (Cytochrome c-type biogenesis protein CcmE, UniProt P69490)

EC: 7.6.2.5
Rhea reactions: RHEA:19261
Evidence: biological system reconstruction evidence based on inference from background scientific knowledge used in manual assertion (ECO:0005547)
References: PMID 24631867

Complex: CcmABCDE system I cytochrome c biogenesis complex
Complex Portal accession: CPX-3568

Required for the covalent ligation of heme to a C1XXC2H heme-binding site in an apo-cytochome C. CcmABCD is homologous to the eukaryotic-type ABC transporters and are responsible for conveying heme b to the periplasm and loading it to the heme-chaperone CcmE ccmC binds heme b non-covalently via its two transmembrane His residues. Once heme b reaches the periplasm, it is thought to interact with the WWD domain of ccmC and the hydrophobic heme-binding region of ccmE. ATP hydrolysis by ccmAB may be required for the release of heme-bound ccmE from the complex.

Gene Ontology: heme-transporting ATPase activity (GO:0015439); ATP binding (GO:0005524); cytochrome complex assembly (GO:0017004); heme import across plasma membrane (GO:1904334); heme binding (GO:0020037); ATP-binding cassette (ABC) transporter complex (GO:0043190)